Protein: PAX6 (paired box 6)
Organism: Homo sapiens
Source: PhosphoSitePlus regulatory sites
Protein type: DNA-binding; Motility/polarity/chemotaxis; Transcription factor
UniProt: P26367-2

Modified sites with a known effect (2):
- K53 sumoylation: LQTHADAkVQVLDNQ | domain PAX | function: protein degradation | note: SENP1-mediated de-SUMOylation improves the stability of PAX6 and has protective effects of PAX6 on corneal endothelial injuries | PMID 32826860
- K89 sumoylation: PRAIGGSkPRVATPE | domain PAX | function: protein degradation | note: SENP1-mediated de-SUMOylation improves the stability of PAX6 and has protective effects of PAX6 on corneal endothelial injuries | PMID 32826860
